Organism: Escherichia coli K-12 MG1655
General function: transcription, DNA-templated
Specific function: Mediates the positive regulation of the beta-glucoside (bgl) operon by functioning as a transcriptional antiterminator. This is an RNA-binding protein that recognizes a specific sequence located just upstream of two termination sites within the operon.

## Gene Ontology
Function: positive regulation of transcription, DNA-templated; RNA binding; transcription, DNA-templated

Protein: Cryptic beta-glucoside bgl operon antiterminator (bglG, b3723, UniProt P11989)